LINC01094 (Homo sapiens): relations recorded in Comparative Toxicogenomics Database

LINC01094 is affected by Lactic Acid [PMID 30851411]; N-Nitrosopyrrolidine [PMID 32234424]; S-(1,2-dichlorovinyl)-L-cysteine [PMID 35811015]; avobenzone [PMID 31016361]; cisplatin [PMID 27392435]; gold molecular entity [PMID 34973136]; lipopolysaccharide [PMID 35811015]; sodium arsenite [PMID 29301061]; valproic acid [PMID 25979313].